EC 1.13.11.22: caffeate 3,4-dioxygenase (BRENDA)
Reaction: 3,4-dihydroxy-trans-cinnamate + O2 = 3-(2-carboxyethenyl)-cis,cis-muconate
Class: Oxidoreductases > Acting on single donors with incorporation of molecular oxygen (oxygenases) > With incorporation of two atoms of oxygen
KEGG pathways: Phenylpropanoid biosynthesis

Protein in Pseudomonas fluorescens: studied in [Seidman 1969]
Natural substrates and products in Pseudomonas fluorescens: 3,4-dihydroxy-trans-cinnamate + O2 -> 3-(2-carboxyethenyl)-cis,cis-muconate [Seidman 1969]
Specific activity in Pseudomonas fluorescens: determined as the change in absorbancy at 320 nm in 5 min per miligram of protein [Seidman 1969]
pH optimum in Pseudomonas fluorescens: 7 [Seidman 1969]
Purification in Pseudomonas fluorescens: partial, using fractionation with ammonium sulfate and dialysis for 18 hours against distilled water [Seidman 1969]

References:
[Seidman 1969] Seidman, M.M.; Toms, A.; Wood, J.M. Influence of side-chain substituents on the position of cleavage of the benzene ring by Pseudomonas fluorescens (1969), J. Bacteriol., 97, 1192-1197.